sarma1 (SBML model, repository ICB-DCM/solverstudy)

Organism: Homo sapiens

Compartments: compartment (size 1) GO:0005623

Species
- MK: symbol species_1; initial 1200; UniProt P27361 MAPK3
- MKK-P: symbol species_10; initial 0; KEGG C00562; UniProt Q02750 MAP2K1
- MKK-P_MKKK-P: symbol species_11; initial 0; KEGG C00562; UniProt Q02750 MAP2K1; UniProt P04049 RAF1
- MKK-PP_P2: symbol species_12; initial 0; KEGG C00562; UniProt P51452 DUSP3; UniProt Q02750 MAP2K1
- P2: symbol species_13; initial 200; UniProt P51452 DUSP3
- MKK-P_P2: symbol species_14; initial 0; KEGG C00562; UniProt P51452 DUSP3; UniProt Q02750 MAP2K1
- MKK_P2: symbol species_15; initial 0; UniProt P51452 DUSP3; UniProt Q02750 MAP2K1
- MKKK: symbol species_16; initial 300; UniProt P04049 RAF1
- MKKK_Sig: symbol species_17; initial 0; UniProt P04049 RAF1; UniProt P61225 RAP2B
- Sig: symbol species_18; initial 10; UniProt P61225 RAP2B
- MKKK-P_P1: symbol species_19; initial 0; KEGG C00562; UniProt P04049 RAF1
- MKK-PP: symbol species_2; initial 0; KEGG C00562; UniProt Q02750 MAP2K1
- P1: symbol species_20; initial 100; UniProt P51452 DUSP3
- MK-PP_P2: symbol species_21; initial 0; KEGG C00562; UniProt P51452 DUSP3; UniProt P27361 MAPK3
- MK-P_P2: symbol species_22; initial 0; UniProt P51452 DUSP3; UniProt P27361 MAPK3
- MK_P2: symbol species_23; initial 0; KEGG C00562; UniProt P51452 DUSP3; UniProt P27361 MAPK3
- MKK-PP_P1: symbol species_24; initial 0; KEGG C00562; UniProt P51452 DUSP3; UniProt Q02750 MAP2K1
- MKK-P_P1: symbol species_25; initial 0; KEGG C00562; UniProt Q02750 MAP2K1; UniProt P51452 DUSP3
- MKK_P1: symbol species_26; initial 0; KEGG C00562; UniProt P51452 DUSP3; UniProt Q02750 MAP2K1
- MKKK_P1: symbol species_27; initial 0; KEGG C00562; UniProt P51452 DUSP3; UniProt P04049 RAF1
- MK_MKK-PP: symbol species_3; initial 0; KEGG C00562; UniProt Q02750 MAP2K1; UniProt P27361 MAPK3
- MK-P: symbol species_4; initial 0; KEGG C00562; UniProt P27361 MAPK3
- MK-P_MKK-PP: symbol species_5; initial 0; KEGG C00562; UniProt Q02750 MAP2K1; UniProt P27361 MAPK3
- MK-PP: symbol species_6; initial 0; KEGG C00562; UniProt P27361 MAPK3
- MKK: symbol species_7; initial 1200; UniProt Q02750 MAP2K1
- MKKK-P: symbol species_8; initial 0; KEGG C00562; UniProt P04049 RAF1
- MKK_MKKK-P: symbol species_9; initial 0; KEGG C00562; UniProt P27361 MAPK3; UniProt Q02750 MAP2K1

Reactions
1. 15: MKK-PP + MK <=> MK_MKK-PP
   modifiers: MK_MKK-PP, MKK-PP, MK
   rate = compartment_1 * (k1 * species_1 * species_2 - k2 * species_3)
   with k2 = 1, k1 = 0.02
   GO:0006461
2. 6: MKKK-P + MKK <=> MKK_MKKK-P
   modifiers: MKK_MKKK-P, MKKK-P, MKK
   rate = compartment_1 * (k1 * species_7 * species_8 - k2 * species_9)
   with k2 = 1, k1 = 0.02
   GO:0006461
3. 7: MKK_MKKK-P => MKKK-P + MKK-P
   modifier: MKK_MKKK-P
   rate = compartment_1 * k1 * species_9
   with k1 = 0.01
   GO:0016310, GO:0043241
4. 8: MKKK-P + MKK-P <=> MKK-P_MKKK-P
   modifiers: MKK-P_MKKK-P, MKKK-P, MKK-P
   rate = compartment_1 * (k1 * species_10 * species_8 - k2 * species_11)
   with k2 = 1, k1 = 0.032
   GO:0006461
5. 9: MKK-P_MKKK-P => MKKK-P + MKK-PP
   modifier: MKK-P_MKKK-P
   rate = compartment_1 * k1 * species_11
   with k1 = 15
   GO:0016310, GO:0043241
6. 10_P2: P2 + MKK-PP <=> MKK-PP_P2
   modifiers: MKK-PP_P2, P2, MKK-PP
   rate = compartment_1 * (k1 * species_2 * species_13 - k2 * species_12)
   with k2 = 1, k1 = 0.045
   GO:0006461
7. 11_P2: MKK-PP_P2 => P2 + MKK-P
   modifier: MKK-PP_P2
   rate = compartment_1 * k1 * species_12
   with k1 = 0.092
   GO:0016311, GO:0043241
8. 12_P2: P2 + MKK-P <=> MKK-P_P2
   modifiers: MKK-P_P2, P2, MKK-P
   rate = compartment_1 * (k1 * species_10 * species_13 - k2 * species_14)
   with k2 = 1, k1 = 0.01
   GO:0006461
9. 13_P2: MKK-P_P2 => P2 + MKK
   modifier: MKK-P_P2
   rate = compartment_1 * k1 * species_14
   with k1 = 0.086
   GO:0016311, GO:0043241
10. 14_P2: MKK_P2 <=> P2 + MKK
   modifiers: P2, MKK, MKK_P2
   rate = compartment_1 * (k1 * species_15 - k2 * species_7 * species_13)
   with k2 = 0, k1 = 0
   GO:0043241
11. 1: Sig + MKKK <=> MKKK_Sig
   modifiers: MKKK_Sig, Sig, MKKK
   rate = compartment_1 * (k1 * species_16 * species_18 - k2 * species_17)
   with k2 = 1, k1 = 0.02
   GO:0006461
12. 16: MK_MKK-PP => MKK-PP + MK-P
   modifier: MK_MKK-PP
   rate = compartment_1 * k1 * species_3
   with k1 = 0.01
   GO:0016310, GO:0043241
13. 2: MKKK_Sig => Sig + MKKK-P
   modifier: MKKK_Sig
   rate = compartment_1 * k1 * species_17
   with k1 = 1
   GO:0043241, GO:0016310
14. 3: P1 + MKKK-P <=> MKKK-P_P1
   modifiers: MKKK-P_P1, P1, MKKK-P
   rate = compartment_1 * (k1 * species_8 * species_20 - k2 * species_19)
   with k2 = 1, k1 = 0.02
   GO:0006461
15. 4: MKKK-P_P1 => P1 + MKKK
   modifier: MKKK-P_P1
   rate = compartment_1 * k1 * species_19
   with k1 = 0.086
   GO:0043241, GO:0016311
16. 10_P1: P1 + MKK-PP <=> MKK-PP_P1
   modifiers: MKK-PP_P1, P1, MKK-PP
   rate = compartment_1 * (k1 * species_2 * species_20 - k2 * species_24)
   with k2 = 1, k1 = 0.045
   GO:0006461
17. 5: MKKK_P1 <=> P1 + MKKK
   modifiers: P1, MKKK, MKKK_P1
   rate = compartment_1 * (k1 * species_27 - k2 * species_16 * species_20)
   with k2 = 0, k1 = 0
   GO:0043241
18. 11_P1: MKK-PP_P1 => P1 + MKK-P
   modifier: MKK-PP_P1
   rate = compartment_1 * k1 * species_24
   with k1 = 0.092
   GO:0016311, GO:0043241
19. 12_P1: P1 + MKK-P <=> MKK-P_P1
   modifiers: MKK-P_P1, P1, MKK-P
   rate = compartment_1 * (k1 * species_10 * species_20 - k2 * species_25)
   with k2 = 1, k1 = 0.01
   GO:0006461
20. 13_P1: MKK-P_P1 => P1 + MKK
   modifier: MKK-P_P1
   rate = compartment_1 * k1 * species_25
   with k1 = 0.086
   GO:0043241, GO:0016311
21. 14_P1: MKK_P1 <=> P1 + MKK
   modifiers: P1, MKK, MKK_P1
   rate = compartment_1 * (k1 * species_26 - k2 * species_7 * species_20)
   with k2 = 0, k1 = 0
   GO:0043241
22. 17: MKK-PP + MK-P <=> MK-P_MKK-PP
   modifiers: MK-P_MKK-PP, MKK-PP, MK-P
   rate = compartment_1 * (k1 * species_4 * species_2 - k2 * species_5)
   with k2 = 1, k1 = 0.032
   GO:0006461
23. 18: MK-P_MKK-PP => MKK-PP + MK-PP
   modifier: MK-P_MKK-PP
   rate = compartment_1 * k1 * species_5
   with k1 = 15
   GO:0016310, GO:0043241
24. 19: P2 + MK-PP <=> MK-PP_P2
   modifiers: MK-PP_P2, P2, MK-PP
   rate = compartment_1 * (k1 * species_6 * species_13 - k2 * species_21)
   with k2 = 1, k1 = 0.045
   GO:0006461
25. 20: MK-PP_P2 => P2 + MK-P
   modifier: MK-PP_P2
   rate = compartment_1 * k1 * species_21
   with k1 = 0.092
   GO:0016311, GO:0043241
26. 21: P2 + MK-P <=> MK-P_P2
   modifiers: MK-P_P2, P2, MK-P
   rate = compartment_1 * (k1 * species_4 * species_13 - k2 * species_22)
   with k2 = 1, k1 = 0.01
   GO:0006461
27. 22: MK-P_P2 => P2 + MK
   modifier: MK-P_P2
   rate = compartment_1 * k1 * species_22
   with k1 = 0.086
   GO:0016311, GO:0043241
28. 23: MK_P2 <=> P2 + MK
   modifiers: P2, MK, MK_P2
   rate = compartment_1 * (k1 * species_23 - k2 * species_1 * species_13)
   with k2 = 0, k1 = 0
   GO:0043241

Parameters
parameter_1 (quantity_1) = 0